mecom (ZFIN:ZDB-GENE-050208-123)
GO-CAM causal activity model. Organism: Danio rerio.

Annotated activities:
- mecom acts causally upstream of or within pronephric proximal tubule development [PMID 24309209]
- mecom acts causally upstream of or within proximal/distal pattern formation involved in pronephric nephron development [PMID 24309209]
- mecom acts causally upstream of or within embryonic neurocranium morphogenesis [PMID 23109401]
- mecom acts causally upstream of or within embryonic cranial skeleton morphogenesis [PMID 23109401]
- mecom acts causally upstream of or within pronephric distal tubule development [PMID 24309209]
- mecom acts causally upstream of or within endothelial to hematopoietic transition [PMID 27638855]
- mecom acts causally upstream of or within pronephros development [PMID 24309209]
- mecom acts causally upstream of or within regulation of Notch signaling pathway [PMID 27638855]
- mecom acts causally upstream of or within multi-ciliated epithelial cell differentiation [PMID 24309209]
- mecom acts causally upstream of or within embryonic viscerocranium morphogenesis [PMID 23109401]